EC 4.2.3.178: stellata-2,6,19-triene synthase

Class: Lyases (EC 4.-.-.-) > Carbon-oxygen lyases (EC 4.2.-.-) > Acting on phosphates (EC 4.2.3.-)
Reaction catalysed:
- (2E,6E,10E,14E)-geranylfarnesyl diphosphate = stellata-2,6,19-triene + diphosphate
Rhea reactions: (2E,6E,10E,14E)-geranylfarnesyl diphosphate = stellata-2,6,19-triene + diphosphate (RHEA:54076)
Comments:
- Isolated from the fungus Aspergillus stellatus.
Pathways recorded on its proteins:
- Secondary metabolite biosynthesis; terpenoid biosynthesis (1)

Swiss-Prot proteins (1 in 1 organisms):
- Emericella variicolor (Aspergillus stellatus): Stl-SS (A0A0P0ZEM1)
